Pathway figure: The anti-hyperglycemic efficacy of a lipid-lowering drug Daming capsule and the underlying signaling mechanisms in a rat model of diabetes mellitus
Paper: The anti-hyperglycemic efficacy of a lipid-lowering drug Daming capsule and the underlying signaling mechanisms in a rat model of diabetes mellitus. Yong Zhang, et al. Sci Rep. 2016;6:34284. PMC5056381, F8
Automatic matches of the figure's words to Homo sapiens gene names (unchecked): GIP, GSK3B, CTNNB1, TCF7L2

Caption: DMC is an effective strategy to lower blood glucose by upregulating the GLP-1 and GIP secretion and increase the GCG, GIP transcription by enhancing the TCF7L2 expression through the GSK-3β/β-catenin pathway.
